Protein lipoylation via exogenous pathway in Aeropyrum pernix (strain ATCC 700893 / DSM 11879 / JCM 9820 / NBRC 100138 / K1)

Class: Protein modification

Sub-pathway: protein N(6)-(lipoyl)lysine from lipoate
Step 1 of 2: Putative lipoate-protein ligase A, gene lplA (APE_2341), UniProt Q9Y9E6, EC 6.3.1.20
  L-lysyl-[lipoyl-carrier protein] + (R)-lipoate + ATP = N(6)-[(R)-lipoyl]-L-lysyl-[lipoyl-carrier protein] + AMP + diphosphate + H(+) [RHEA:49288]
  Location: Cytoplasm
  Function: Catalyzes both the ATP-dependent activation of exogenously supplied lipoate to lipoyl-AMP and the transfer of the activated lipoyl onto the lipoyl domains of lipoate-dependent enzymes.
Step 2 of 2: Putative lipoate-protein ligase A, gene lplA (APE_2341), UniProt Q9Y9E6, EC 6.3.1.20
  L-lysyl-[lipoyl-carrier protein] + (R)-lipoate + ATP = N(6)-[(R)-lipoyl]-L-lysyl-[lipoyl-carrier protein] + AMP + diphosphate + H(+) [RHEA:49288]
  Location: Cytoplasm
